One subsystem of Parageobacillus thermoglucosidasius NCIMB 11955 genome-scale model (BioModels BIOMD0000001084), a genome-scale metabolic model of Parageobacillus thermoglucosidasius: 18 reactions and 19 genes.

- L-Homocysteine + 5-Methyltetrahydrofolate => L-Methionine + Tetrahydrofolate in the cytosol. 5-Methyltetrahydrofolate:L-homocysteine S-methyltransferase (EC 2.1.1.13), encoded by RTMO02784 or RTMO02786. Rhea 11172; KEGG R00946; MetaNetX MNXR101481.
- H2O + L-Methionine => Methanethiol + Ammonium + 2-Oxobutanoate in the cytosol. L-methionine methanethiol-lyase (deaminating (EC 4.4.1.11), encoded by RTMO01990 or RTMO03255. Rhea 23800; KEGG R00654; MetaNetX MNXR101474.
- H2O + O-Succinyl-L-homoserine => Ammonium + Succinate + H+ + 2-Oxobutanoate in the cytosol. O-Succinyl-L-homoserine succinate-lyase (deaminating (EC 2.5.1.48), encoded by RTMO03881. KEGG R00999; MetaNetX MNXR104384. Closed in the default model.
- thioredoxin (trdox_c) + NADPH + H+ => thioredoxin (trdrd_c) + NADP+ in the cytosol. NADPH:oxidized-thioredoxin oxidoreductase (EC 1.8.1.9), encoded by RTMO04282 or RTMO02447 or RTMO05075 or RTMO03997. Rhea 20345; KEGG R02016; MetaNetX MNXR104766.
- Selenite + 3 NADPH + 5 H+ => 3 H2O + Hydrogen selenide + 3 NADP+ in the cytosol. Hydrogen selenide:NADP+ oxidoreductase (EC 1.8.1.9), encoded by RTMO04282 or RTMO02447 or RTMO05075 or RTMO03997. KEGG R03596; MetaNetX MNXR108282.
- 5-Methyltetrahydropteroyltri-L-glutamate + L-Homocysteine => Tetrahydropteroyltri-L-glutamate + L-Methionine in the cytosol. 5-Methyltetrahydropteroyltri-L-glutamate:L-homocysteine S-methyltransferase (EC 2.1.1.14), encoded by RTMO12345. Rhea 21196; KEGG R04405; MetaNetX MNXR101555.
- Methylselenic acid + 2 NADPH + 2 H+ => 2 H2O + Methaneselenol + 2 NADP+ in the cytosol. methaneselenol:NADP+ oxidoreductase (EC 1.8.1.9), encoded by RTMO04282 or RTMO02447 or RTMO05075 or RTMO03997. KEGG R09372; MetaNetX MNXR112800.
- ATP + H+ + Sulfate => Pyrophosphate + Adenosine 5-phosphosulfate in the cytosol. Sulfate adenylyltransferase (EC 2.7.7.4), encoded by RTMO06056. Rhea 18135, 18134; KEGG R00529; MetaNetX MNXR104240.
- H2O + L-Cystathionine => Ammonium + L-Cysteine + 2-Oxobutanoate in the cytosol. L-cystathionine cysteine-lyase (deaminating (EC 4.4.1.1), encoded by RTMO04263. Rhea 14005; KEGG R01001; MetaNetX MNXR97012.
- O-Acetylhomoserine + L-Cysteine <=> L-Cystathionine + Acetate + H+ in the cytosol. O-Acetyl-L-homoserine succinate-lyase (adding cysteine) (EC 2.5.1.48), encoded by RTMO03881. Rhea 30931; KEGG R03217; MetaNetX MNXR95637.
- L-Selenocysteine + H+ + Hydrogen-Acceptor 2 => Hydrogen selenide + L-Alanine + Acceptor 2 in the cytosol. L-selenocysteine selenide-lyase (L-alanine-forming) (EC 4.4.1.16), encoded by RTMO03469 or RTMO00794 or RTMO03065 or RTMO02502 or RTMO04943 or RTMO02241. Rhea 11632; KEGG R03599; MetaNetX MNXR108284.
- H2O + L-Selenomethionine => Methaneselenol + Ammonium + 2-Oxobutanoate in the cytosol. Selenomethionine methanethiol-lyase (deaminating) (EC 4.4.1.1, 4.4.1.11), encoded by RTMO01990 or RTMO04263 or RTMO03255. KEGG R04770; MetaNetX MNXR109104.
- H2O + L-Selenocystathionine => L-Selenocysteine + Ammonium + 2-Oxobutanoate in the cytosol. Selenocystathionine Lysteine-lyase (deaminating) (EC 4.4.1.1), encoded by RTMO04263. Rhea 31151; KEGG R04930; MetaNetX MNXR104315.
- L-Selenocysteine + O-Phospho-L-homoserine => L-Selenocystathionine + H+ + Orthophosphate in the cytosol. O-phosphorylhomoserine phosphate-lyase (adding selenocysteine) (EC 2.5.1.48), encoded by RTMO03881. KEGG R04944; MetaNetX MNXR109239.
- H2O + L-Selenocystathionine => Selenohomocysteine + Ammonium + Pyruvate in the cytosol. Selenocystathionine L-homocysteine-lyase (deaminating) (EC 4.4.1.8), encoded by RTMO03882 or RTMO04263. KEGG R04941; MetaNetX MNXR104316.
- Selenohomocysteine + 5-Methyltetrahydropteroyltri-L-glutamate => L-Selenomethionine + Tetrahydropteroyltri-L-glutamate in the cytosol. 5-methyltetrahydropteroyltri-L-glutamate:L-selenohomocysteine Se-methyltransferase (EC 2.1.1.14), encoded by RTMO02786 or RTMO02784. Rhea 45016; KEGG R09365; MetaNetX MNXR112794.
- O-Acetylhomoserine + L-Selenocysteine => L-Selenocystathionine + Acetate + H+ in the cytosol. O-Acetylhomoserine succinate-lyase (adding cysteine) (EC 2.5.1.48), encoded by RTMO03881. KEGG R04945; MetaNetX MNXR95265.
- L-Selenocysteine + O-Succinyl-L-homoserine => L-Selenocystathionine + Succinate + H+ in the cytosol. O-succinyl-L-homoserine succinate-lyase (adding selenocysteine) (EC 2.5.1.48), encoded by RTMO03881. KEGG R04946; MetaNetX MNXR104634.

Subsystem: 00450 - Selenocompound metabolism